Left side:
- (2E,6E,10E,14E)-geranylfarnesyl diphosphate [all-trans-pentaprenyl diphosphate(3−)]: CHEBI:57907; formula C25H41O7P2, charge -3; SMILES CC(C)=CCC/C(C)=C/CC/C(C)=C/CC/C(C)=C/CC/C(C)=C/COP(=O)([O-])OP(=O)([O-])[O-]
Right side:
- (-)-astellatene [(−)-astellatene]: CHEBI:191388; formula C25H40, charge 0; SMILES C=C1[C@@]23CC[C@@H](C)[C@@H]4C[C@]5(C)CC[C@@H](C(C)C)[C@H]5C[C@@]14[C@H]2CC[C@H]3C
- diphosphate [diphosphate(3−)]: CHEBI:33019; formula HO7P2, charge -3; SMILES O=P([O-])([O-])OP(=O)([O-])O
Reaction SMILES (left to right): CC(C)=CCC/C(C)=C/CC/C(C)=C/CC/C(C)=C/CC/C(C)=C/COP(=O)([O-])OP(=O)([O-])[O-]>>[H][C@]12CC[C@@H](C)[C@]13CC[C@@H](C)[C@]1([H])C[C@]4(C)CC[C@@H](C(C)C)[C@@]4([H])C[C@]21C3=C.O=P([O-])([O-])OP(=O)([O-])O
Status: approved, chemically balanced.

Enzymes curated in Swiss-Prot (1 proteins, 1 organisms):
- Fusarium oxysporum (Fusarium vascular wilt): Fusoxypene synthase (P9WER6; physiological direction left-to-right; experimental; PMID:34085529)

Literature: PMID:34085529

These participants make up RHEA:71991: (2E,6E,10E,14E)-geranylfarnesyl diphosphate = (-)-astellatene + diphosphate
